Lipopolysaccharide biosynthesis in Methylorubrum populi (strain ATCC BAA-705 / NCIMB 13946 / BJ001) (Methylobacterium populi)

Class: Bacterial outer membrane biogenesis

Member: 3-deoxy-manno-octulosonate cytidylyltransferase, gene kdsB (Mpop_0419), UniProt B1ZJ23, EC 2.7.7.38
  3-deoxy-alpha-D-manno-oct-2-ulosonate + CTP = CMP-3-deoxy-beta-D-manno-octulosonate + diphosphate [RHEA:23448]
  Location: Cytoplasm
  Evidence for the pathway: by sequence model
